Heme A biosynthesis in Bacillus anthracis (strain A0248)

Class: Porphyrin-containing compound metabolism

Sub-pathway: heme A from heme O
Step 1 of 1: Heme A synthase, gene ctaA (BAA_4181), UniProt C3P6V3, EC 1.17.99.9
  Fe(II)-heme o + 2 A + H2O => Fe(II)-heme a + 2 AH2 [RHEA:63388]
  Cofactors: heme b
  Location: Cell membrane; Multi-pass membrane protein
  Evidence for the pathway: by sequence model
